Organism: Rhodospirillum centenum (strain ATCC 51521 / SW)

Sub-pathway: glycine from L-serine
Step 1 of 1: Serine hydroxymethyltransferase, gene glyA (RC1_1342), UniProt B6IMT0, EC 2.1.2.1
  (6R)-5,10-methylene-5,6,7,8-tetrahydrofolate + glycine + H2O = (6S)-5,6,7,8-tetrahydrofolate + L-serine [RHEA:15481]
  Cofactors: pyridoxal 5'-phosphate
  Location: Cytoplasm
  Evidence for the pathway: by sequence model

Pathway: glycine biosynthesis (amino-acid biosynthesis) in Rhodospirillum centenum (strain ATCC 51521 / SW).
